Pathway: NAD(+) biosynthesis
Organism: Listeria innocua serovar 6a (strain ATCC BAA-680 / CLIP 11262)

Class: Cofactor biosynthesis

Sub-pathway: deamido-NAD(+) from nicotinate D-ribonucleotide
Step 1 of 1: Probable nicotinate-nucleotide adenylyltransferase, gene nadD (lin1523), UniProt Q92BM5, EC 2.7.7.18
  nicotinate beta-D-ribonucleotide + ATP + H(+) = deamido-NAD(+) + diphosphate [RHEA:22860]
  Evidence for the pathway: by sequence model

Sub-pathway: NAD(+) from deamido-NAD(+) (ammonia route)
Step 1 of 1: NH(3)-dependent NAD(+) synthetase, gene nadE (lin1078), UniProt Q92CU3, EC 6.3.1.5
  deamido-NAD(+) + NH4(+) + ATP = AMP + diphosphate + NAD(+) + H(+) [RHEA:21188]
  Function: Catalyzes the ATP-dependent amidation of deamido-NAD to form NAD. Uses ammonia as a nitrogen source.
  Evidence for the pathway: by sequence model

Sub-pathway: iminoaspartate from L-aspartate (oxidase route)
Step 1 of 1: L-aspartate oxidase, gene nadB (lin2131), UniProt Q929Z2, EC 1.4.3.16
  L-aspartate + O2 => iminosuccinate + H2O2 [RHEA:25876]
  Cofactors: FAD
  Location: Cytoplasm
  Function: Catalyzes the oxidation of L-aspartate to iminoaspartate, the first step in the de novo biosynthesis of NAD(+).
  Evidence for the pathway: by similarity

Sub-pathway: quinolinate from iminoaspartate
Step 1 of 1: Quinolinate synthase, gene nadA (lin2133), UniProt Q929Z0, EC 2.5.1.72
  iminosuccinate + dihydroxyacetone phosphate => quinolinate + phosphate + 2 H2O + H(+) [RHEA:25888]
  Cofactors: [4Fe-4S] cluster
  Location: Cytoplasm
  Function: Catalyzes the condensation of iminoaspartate with dihydroxyacetone phosphate to form quinolinate.
  Evidence for the pathway: by sequence model
